Trehalose degradation in Salmonella paratyphi C (strain RKS4594)

Class: Glycan degradation

Sub-pathway: D-glucose from alpha,alpha-trehalose
Step 1 of 1: Cytoplasmic trehalase, gene treF (SPC_3677), UniProt C0Q162, EC 3.2.1.28
  alpha,alpha-trehalose + H2O = alpha-D-glucose + beta-D-glucose [RHEA:32675]
  Location: Cytoplasm
  Evidence for the pathway: by sequence model
